Pathway figure: Proposed Degradation Pathways of Ofloxacin by 2/H2O2 at pH 7
Paper: Beyond
Mimicking Enzymes: NewTAML/Peroxide Abstracts
sp3 C–H Bonds to Initiate Biotranscendent Water-Purifying
Mineralization of Fluoroquinolone Antibiotics. Xiaowei Ma, et al. J Am Chem Soc. 2025 Dec 23;148(1). PMC12814164, F2
Candidate Homo sapiens genes, from OCR of the figure and alias matching: GPR143, CACNA1F, OA3, CD47, HOPX, ZNF717, BMIQ7, SMN1, NBL1
